Participants:
- 4alpha-hydroxymethyl,4beta,14alpha-dimethyl-9beta,19-cyclo-5alpha-ergost-24(24(1))-en-3beta-ol [24-methylene-9β-9,19-cyclolanostane-3β,28-diol]: CHEBI:142917; formula C31H52O2, charge 0; SMILES C=C(CC[C@@H](C)[C@H]1CC[C@@]2(C)[C@@H]3CC[C@H]4[C@](C)(CO)[C@@H](O)CC[C@@]45C[C@@]35CC[C@]12C)C(C)C
- O2 [dioxygen]: CHEBI:15379; formula O2, charge 0; SMILES O=O
- 2 x Fe(II)-[cytochrome b5]: GENERIC:10438; reactive part Fe(2+) (CHEBI:29033)
- 2 x H(+) [hydron]: CHEBI:15378; formula H, charge 1; SMILES [H+]
- 4alpha-formyl,4beta,14alpha-dimethyl-9beta,19-cyclo-5alpha-ergost-24(24(1))-en-3beta-ol [3β-hydroxy-24-methylene-9β-9,19-cyclolanostan-28-al]: CHEBI:142918; formula C31H50O2, charge 0; SMILES C=C(CC[C@@H](C)[C@H]1CC[C@@]2(C)[C@@H]3CC[C@H]4[C@](C)(C=O)[C@@H](O)CC[C@@]45C[C@@]35CC[C@]12C)C(C)C
- 2 x Fe(III)-[cytochrome b5]: GENERIC:10439; reactive part Fe(3+) (CHEBI:29034)
- 2 x H2O [water]: CHEBI:15377; formula H2O, charge 0; SMILES O
Reaction SMILES (left to right): [H][C@@]12CC[C@]3([H])[C@@]4(CC[C@H](O)[C@@]3(C)CO)C[C@@]14CC[C@@]1(C)[C@@]2(C)CC[C@]1([H])[C@H](C)CCC(=C)C(C)C.[Fe+2].[Fe+2].O=O.[H+].[H+]>>[H][C@@]12CC[C@]3([H])[C@@]4(CC[C@H](O)[C@@]3(C)C=O)C[C@@]14CC[C@@]1(C)[C@@]2(C)CC[C@]1([H])[C@H](C)CCC(=C)C(C)C.[Fe+3].[Fe+3].[H]O[H].[H]O[H]
Status: approved, chemically balanced.

Literature: PMID:11707264, PMID:8505296, PMID:14653780, PMID:9240456, PMID:21147141

These participants make up RHEA:58860: 4alpha-hydroxymethyl,4beta,14alpha-dimethyl-9beta,19-cyclo-5alpha-ergost-24(24(1))-en-3beta-ol + 2 Fe(II)-[cytochrome b5] + O2 + 2 H(+) = 4alpha-formyl,4beta,14alpha-dimethyl-9beta,19-cyclo-5alpha-ergost-24(24(1))-en-3beta-ol + 2 Fe(III)-[cytochrome b5] + 2 H2O
Gene Ontology function: GO:0102172 4alpha-hydroxymethyl,4beta,14alpha-dimethyl-9beta,19-cyclo-5alpha-ergost-24(241)-en-3beta-ol-4alpha-methyl oxidase activity
Cross-references: MetaCyc RXN-11925
Comment: RHEA:58860 part of RHEA:58832
